Itga8+Itgb1
Organism: Mus musculus

Ligands in cell-cell communication lists:
Fn1 (Fibronectin): listed by Baccin 2020, CellChatDB v2, LIANA mouse consensus; FN1 signalling; ecm-receptor; KEGG: mmu04512; ecm ligand; curators' verdict: correct; PMID 16988024
Spp1 (Osteopontin): listed by Baccin 2020, CellChatDB v2, LIANA mouse consensus; SPP1 signalling; secreted signaling; ecm ligand; curators' verdict: correct; PMID 21907263, 16988024
Tnc (Tenascin): listed by Baccin 2020, CellChatDB v2, LIANA mouse consensus; TENASCIN signalling; ecm-receptor; KEGG: mmu04512; ecm ligand; curators' verdict: correct; PMID 16988024
Vtn (Vitronectin): listed by Baccin 2020, CellChatDB v2, LIANA mouse consensus; VTN signalling; ecm-receptor; KEGG: mmu04512; ecm ligand; curators' verdict: correct; PMID 16988024
Tnn (Tenascin-N): listed by CellChatDB v2, LIANA mouse consensus; TENASCIN signalling; ecm-receptor; KEGG: mmu04512
Tnr (Tenascin-R): listed by CellChatDB v2, LIANA mouse consensus; TENASCIN signalling; ecm-receptor; KEGG: mmu04512
Tnxb: listed by CellChatDB v2, LIANA mouse consensus; TENASCIN signalling; ecm-receptor; KEGG: mmu04512
Fras1+Frem1+Npnt: listed by LIANA mouse consensus
Fras1+Frem2+Npnt: listed by LIANA mouse consensus
Npnt (Nephronectin): listed by Baccin 2020; ecm ligand; curators' verdict: correct; PMID 16988024
Npnt+Fras1+Frem1: listed by CellChatDB v2; NPNT signalling; ecm-receptor; KEGG: mmu04512
Npnt+Fras1+Frem2: listed by CellChatDB v2; NPNT signalling; ecm-receptor; KEGG: mmu04512